Butorphanol reduces the neuronal inflammatory response and apoptosis via inhibition of p38/JNK/ATF2/p53 signaling
Butorphanol reduces the neuronal inflammatory response and apoptosis via inhibition of p38/JNK/ATF2/p53 signaling. Yingsi Huang, et al. Exp Ther Med. 2022 Mar;23(3):229. PMC8815053, F5

p38/JNK/ATF2/p53 signal pathway diagram. MKK, mitogen-activated protein kinase kinase; +P, phosphorylation; ATF2, activating transcription factor 2.

Text mining of the figure suggests these Homo sapiens genes: MAP2K4, MAPK8, MAPK9, MAPK10, MAP2K7, BAX, BCL2, ATF2, GDNF, MAP2K6, CRK, MAPK14, MAPK1, AIMP2, GRAP2, AHSA1, POLDIP2, MAPK11, MAPK12, MAPK13, NFKB1, RELA, RELB, REL, NFKB2
